Drug: Metformin hydrochloride and saxagliptin hydrochloride
KEGG drug D10263
Also called: Kombiglyze (TN)

## Properties
  Component: Metformin hydrochloride, (Saxagliptin | Saxagliptin hydrochloride)

## Efficacy
  Antidiabetic

## Diseases
  Type 2 diabetes mellitus

## Metabolism
  Enzyme: CYP3A4, CYP3A5

## Class
  Antidiabetic agent
  DG02044  Hypoglycemic agent
  DG03032  Combination of metformin and DPP-4 inhibitor
  Metabolizing enzyme substrate
  DG01633  CYP3A/CYP3A4 substrate
  DG02913  CYP3A4 substrate
  DG02925  CYP3A5 substrate

## Classification
  Anatomical Therapeutic Chemical (ATC) classification > A ALIMENTARY TRACT AND METABOLISM > A10 DRUGS USED IN DIABETES > A10B BLOOD GLUCOSE LOWERING DRUGS, EXCL. INSULINS > A10BD Combinations of oral blood glucose lowering drugs > A10BD10 Metformin and saxagliptin
  USP drug classification > Blood Glucose Regulators > Antidiabetic Combinations > Metformin Hydrochloride/ Saxagliptin
  Drug groups > Antidiabetic agent > DG02044  Hypoglycemic agent > DG03032  Combination of metformin and DPP-4 inhibitor
  Drug groups > Metabolizing enzyme substrate > DG01633  CYP3A/CYP3A4 substrate > DG02913  CYP3A4 substrate
  Drug groups > Metabolizing enzyme substrate > DG02925  CYP3A5 substrate
  New drug approvals in Europe [br08329.html] > European public assessment reports (EPAR) authorised medicine
  Drug metabolizing enzymes and transporters [br08309.html] > Drug metabolizing enzymes

## Comment
  The metabolism of saxagliptin is primarily mediated by cytochrome P450 3A4/5.
  ATC code: A10BD10
  Product: D10263<US>

## Cross-references
  PubChem: 163312294
